amyloid beta-protein (1-42)
Caenorhabditis elegans, Comparative Toxicogenomics Database, MeSH C075222

Interactions in context:
- [ferulic acid co-treated with amyloid beta-protein (1-42)] results in increased expression of ACT-2 mRNA (PMID 33045309)
- [ferulic acid co-treated with amyloid beta-protein (1-42)] results in decreased expression of B0285.3 mRNA (PMID 33045309)
- [ferulic acid co-treated with amyloid beta-protein (1-42)] results in decreased expression of B0391.14 mRNA (PMID 33045309)
- [ferulic acid co-treated with amyloid beta-protein (1-42)] results in decreased expression of B0511.11 mRNA (PMID 33045309)
- [ferulic acid co-treated with amyloid beta-protein (1-42)] results in increased expression of C18E3.1 mRNA (PMID 33045309)
- [ferulic acid co-treated with amyloid beta-protein (1-42)] results in decreased expression of C24H12.8 mRNA (PMID 33045309)
- [ferulic acid co-treated with amyloid beta-protein (1-42)] results in decreased expression of C48D1.9 mRNA (PMID 33045309)
- [ferulic acid co-treated with amyloid beta-protein (1-42)] results in increased expression of DDP-1 mRNA (PMID 33045309)
- [ferulic acid co-treated with amyloid beta-protein (1-42)] results in increased expression of DHHC-3 mRNA (PMID 33045309)
- [ferulic acid co-treated with amyloid beta-protein (1-42)] results in decreased expression of F22E5.20 mRNA (PMID 33045309)
- [ferulic acid co-treated with amyloid beta-protein (1-42)] results in decreased expression of MRPS-15 mRNA (PMID 33045309)
- [ferulic acid co-treated with amyloid beta-protein (1-42)] results in increased expression of PQN-59 mRNA (PMID 33045309)
- [ferulic acid co-treated with amyloid beta-protein (1-42)] results in decreased expression of R04A9.7 mRNA (PMID 33045309)
- [ferulic acid co-treated with amyloid beta-protein (1-42)] results in increased expression of SSP-9 mRNA (PMID 33045309)
- [ferulic acid co-treated with amyloid beta-protein (1-42)] results in decreased expression of T02G5.15 mRNA (PMID 33045309)
- [ferulic acid co-treated with amyloid beta-protein (1-42)] results in decreased expression of T16H12.2 mRNA (PMID 33045309)
- [ferulic acid co-treated with amyloid beta-protein (1-42)] results in decreased expression of T21C12.4 mRNA (PMID 33045309)
- [ferulic acid co-treated with amyloid beta-protein (1-42)] results in decreased expression of Y39B6A.25 mRNA (PMID 33045309)
- [ferulic acid co-treated with amyloid beta-protein (1-42)] results in increased expression of Y57G11C.8 mRNA (PMID 33045309)
- [ferulic acid co-treated with amyloid beta-protein (1-42)] results in increased expression of Y94H6A.10 mRNA (PMID 33045309)

Effects on cell and tissue processes:
- amyloid beta-protein (1-42) results in decreased determination of adult lifespan (PMID 33817834)
- Cannabidiol inhibits the reaction [amyloid beta-protein (1-42) results in decreased determination of adult lifespan] (PMID 33817834)
- amyloid beta-protein (1-42) affects lipid metabolic process (PMID 33045309)
- [amyloid beta-protein (1-42) affects lipid metabolic process] which results in increased abundance of Lipids (PMID 33045309)
- ferulic acid inhibits the reaction [[amyloid beta-protein (1-42) affects lipid metabolic process] which results in increased abundance of Lipids] (PMID 33045309)
- 3-methyladenine inhibits the reaction [ferulic acid inhibits the reaction [amyloid beta-protein (1-42) results in decreased locomotion involved in locomotory behavior]], in Muscles (PMID 33045309)
- amyloid beta-protein (1-42) results in decreased locomotion involved in locomotory behavior, in Muscles (PMID 33045309)
- [amyloid beta-protein (1-42) results in increased susceptibility to Serotonin] which results in decreased locomotion involved in locomotory behavior, in Neurons (PMID 33045309)
- chloroquine diphosphate inhibits the reaction [ferulic acid inhibits the reaction [amyloid beta-protein (1-42) results in decreased locomotion involved in locomotory behavior]], in Muscles (PMID 33045309)
- ferulic acid inhibits the reaction [amyloid beta-protein (1-42) results in decreased locomotion involved in locomotory behavior], in Muscles (PMID 33045309)
- ferulic acid inhibits the reaction [[amyloid beta-protein (1-42) results in increased susceptibility to Serotonin] which results in decreased locomotion involved in locomotory behavior], in Neurons (PMID 33045309)
